Reaction: H2O + D-Ribose 5-diphosphate <-> Phosphate + D-Ribose 5-phosphate (SABIO-RK)

Escherichia coli: alpha-D-ribose 1-methylphosphonate 5-triphosphate diphosphatase (EC 3.6.1.63), phnM (P16689). Source: Intermediates in the transformation of phosphonates to phosphate by bacteria (PMID 22089136).
  D-Ribose 5-diphosphate + H2O => Phosphate + D-Ribose 5-phosphate; rate law Michaelis-Menten; recombinant; pH 8.5, 30 °C; concentration(D-Ribose 5-diphosphate) 0 to 0.001 M, concentration(unknown compound) 1e-06 M, kcat 0.08 ± 0.01 s^-1, kcat/Km(D-Ribose 5-diphosphate) 380 ± 30 M^-1 s^-1, Km(D-Ribose 5-diphosphate) 0.0002 ± 3.2e-05 M